Testosterone
Capra hircus, Comparative Toxicogenomics Database, MeSH D013739

Interactions in context:
- [Progesterone co-treated with Testosterone] results in increased expression of IL18 mRNA (PMID 22226936)
- [Progesterone co-treated with Testosterone] results in increased secretion of IL18 protein (PMID 22226936)
